# hsa-miR-6814-3p

Organism: Homo sapiens
Source: miRTarBase
Content: experimentally tested microRNA to target interactions; genes are those of the organism named

Weak evidence from HITS-CLIP, PMID 19536157 (1):
- WNT4 (Wnt family member 4)

Weak evidence from HITS-CLIP, PMID 23824327 (2):
- DPF3 (double PHD fingers 3)
- ZNF91 (zinc finger protein 91)

Weak evidence from HITS-CLIP, PMID 27418678 (2):
KDSR, TTL

Weak evidence from PAR-CLIP, PMID 23592263 (1):
- CEBPD (CCAAT enhancer binding protein delta)

Weak evidence from PAR-CLIP, PMID 26701625 (1):
SKI
